MNXR105969: Amino Acid-Polyamine-Organocation (APC)

Reaction: L-citrulline (MNXM732471) [side 1] + L-methionine (MNXM738804) [side 2] = L-citrulline (MNXM732471) [side 2] + L-methionine (MNXM738804) [side 1]
Mass and charge balanced. Transport between compartments.
Compounds:
- L-citrulline (MNXM732471; chebi:57743), C6H13N3O3, charge 0, SMILES NC(=O)NCCC[C@H]([NH3+])C(=O)[O-]
- L-methionine (MNXM738804; chebi:57844), C5H11NO2S, charge 0, SMILES CSCC[C@H]([NH3+])C(=O)[O-]
EC numbers: 2.A.3.8.15

The same reaction in each source database:
- BiGG r2060 (Amino Acid-Polyamine-Organocation (APC)): L-Citrulline [cytosol] + L-Methionine [extracellular] = L-Methionine [cytosol] + L-Citrulline [extracellular]
